Simplified schematic representation of the alterations within glucose metabolism pathways in the brain after feeding of medium-chain triglycerides
Alterations of hippocampal glucose metabolism by even versus uneven medium chain triglycerides. Tanya S McDonald, et al. J Cereb Blood Flow Metab. 2014 Jan;34(1):153-160. PMC3887358, F4

Simplified schematic representation of the alterations within glucose metabolism pathways in the brain after feeding of medium-chain triglycerides. The metabolism of glucose by glycolysis and the pentose phosphate pathway is shown, along with the TCA cycle. Dark arrows represent regulatory steps in the pathway. Only the enzymes involved in reactions where changes in metabolite levels were observed are labeled. Thick arrows next to metabolites indicate significant differences between trioctanoin- and control diet-fed mice in the direction of arrow.
